EC 1.14.14.161: nepetalactol monooxygenase (BRENDA)
Reaction: + 3 [reduced NADPH-hemoprotein reductase] + 3 O2 = + 3 [oxidized NADPH-hemoprotein reductase] + 4 H2O
Synonyms: 7-deoxyloganetic acid synthase, 7-deoxyloganic acid synthase, 7DLS, CYP76A26, iridoid oxidase

Campbell, A.; Bauchart, P.; Gold, N.D.; Zhu, Y.; De Luca, V.; Martin, V.J. Engineering of a nepetalactol-producing platform strain of Saccharomyces cerevisiae for the production of plant seco-iridoids (2016), ACS Synth. Biol., 5, 405-414 .
Organisms: Catharanthus roseus
Protein: IO (W8JIS5)
Function: metabolism (the enzyme is involved in the monoterpenoid indole alkaloid pathway)
Names used: 7-deoxyloganic acid synthase; 7DLS

Miettinen, K.; Dong, L.; Navrot, N.; Schneider, T.; Burlat, V.; Pollier, J.; Woittiez, L.; Van Der Krol, S.; Lugan, R.; Ilc, T.; Verpoorte, R.; Oksman-Caldentey, K.; Martinoia, E.; Bouwmeester, H.; Goossens, A.; Memelink, J.; Werck-Reichhart, D. The seco-iridoid pathway from Catharanthus roseus (2014), Nat. Commun., 5, 3606 .
Organisms: Catharanthus roseus
Protein: IO (W8JIS5)
Natural substrates and products: (+)-cis,trans-nepetalactol + 3 [reduced NADPH-hemoprotein reductase] + 3 O2 -> 7-deoxyloganetate + 3 [oxidized NADPH-hemoprotein reductase] + 4 H2O (the enzyme catalyses three successive reactions leading to biosynthesis of monoterpenoid indole alkaloids, overall reaction)
Substrates and products: (+)-cis,trans-nepetalactol + [reduced NADPH-hemoprotein reductase] + O2 -> 7-deoxyloganetic alcohol + [oxidized NADPH-hemoprotein reductase] + H2O (the enzyme catalyses three successive reactions leading to biosynthesis of monoterpenoid indole alkaloids); 7-deoxyloganetic alcohol + [reduced NADPH-hemoprotein reductase] + O2 -> iridotrial + [oxidized NADPH-hemoprotein reductase] + 2 H2O (the enzyme catalyses three successive reactions leading to biosynthesis of monoterpenoid indole alkaloids); iridotrial + [reduced NADPH-hemoprotein reductase] + O2 -> 7-deoxyloganetate + [oxidized NADPH-hemoprotein reductase] + H2O (the enzyme catalyses three successive reactions leading to biosynthesis of monoterpenoid indole alkaloids)
Cofactors: cytochrome P-450 (a cytochrome P-450 (heme thiolate) enzyme)
Function: metabolism (the enzyme catalyses three successive reactions in the seco-iridoid pathway leading to biosynthesis of monoterpenoid indole alkaloids)
Localisation: endoplasmic reticulum (assosiated with)
Source tissue: epidermis (high activity); mesophyll (low activity)
Cloning: expression in in Saccharomyces cerevisiae
Names used: CYP76A26; iridoid oxidase (misleading)

Salim, V.; Wiens, B.; Masada-Atsumi, S.; Yu, F.; De Luca, V. 7-deoxyloganetic acid synthase catalyzes a key 3 step oxidation to form 7-deoxyloganetic acid in Catharanthus roseus iridoid biosynthesis (2014), Phytochemistry, 101, 23-31 .
Organisms: Catharanthus roseus, Catharanthus roseus cv. Little Delicata
Protein: IO (W8JIS5) [Catharanthus roseus, Catharanthus roseus cv. Little Delicata]
Natural substrates and products: (+)-cis,trans-nepetalactol + 3 [reduced NADPH-hemoprotein reductase] + 3 O2 -> 7-deoxyloganetate + 3 [oxidized NADPH-hemoprotein reductase] + 4 H2O (the enzyme catalyses three successive reactions leading to biosynthesis of monoterpenoid indole alkaloids, overall reaction) [Catharanthus roseus, Catharanthus roseus cv. Little Delicata]
Substrates and products: (+)-cis,trans-nepetalactol + [reduced NADPH-hemoprotein reductase] + O2 -> 7-deoxyloganetic alcohol + [oxidized NADPH-hemoprotein reductase] + H2O (the enzyme catalyses three successive reactions leading to biosynthesis of monoterpenoid indole alkaloids) [Catharanthus roseus, Catharanthus roseus cv. Little Delicata]; 7-deoxyloganetic alcohol + [reduced NADPH-hemoprotein reductase] + O2 -> iridotrial + [oxidized NADPH-hemoprotein reductase] + 2 H2O (the enzyme catalyses three successive reactions leading to biosynthesis of monoterpenoid indole alkaloids) [Catharanthus roseus, Catharanthus roseus cv. Little Delicata]; iridotrial + [reduced NADPH-hemoprotein reductase] + O2 -> 7-deoxyloganetate + [oxidized NADPH-hemoprotein reductase] + H2O (the enzyme catalyses three successive reactions leading to biosynthesis of monoterpenoid indole alkaloids) [Catharanthus roseus, Catharanthus roseus cv. Little Delicata]
Cofactors: cytochrome P-450 (a cytochrome P-450 (heme thiolate) enzyme) [Catharanthus roseus]
Function: malfunction (virus-induced gene silencing of 7-deoxyloganetic acid synthase in Catharanthus roseus greatly decreases levels of secologanin and the major monoterpenoid indole alkaloids, catharanthine and vindoline in silenced leaves) [Catharanthus roseus]; metabolism (the enzyme catalyses three successive reactions in the seco-iridoid pathway leading to biosynthesis of monoterpenoid indole alkaloids) [Catharanthus roseus]
Cloning: expression of the gene in Saccharomyces cerevisiae confirms its function as an authentic 7-deoxyloganetic acid synthase that catalyzes the 3 step oxidation of iridodial-nepetalactol to form 7-deoxyloganetic acid [Catharanthus roseus]
Names used: 7-deoxyloganetic acid synthase [Catharanthus roseus]; 7DLS [Catharanthus roseus]; CYP76A26 [Catharanthus roseus]